Data on one enzyme class from the literature (BRENDA) (part 1 of 2)
Natural substrates and products in Escherichia coli: formate + acceptor -> CO2 + reduced acceptor (formate dehydrogenase H (FDHH) catalyses the first step in the formate hydrogen lyase (FHL) system) [Takahata 2008]; formate + HycB -> CO2 + reduced HycB (the hydrogenase 3 Fe-S subunit HycB may represent the electron transfer partner of FDH-H) [Sawers 1994]; formate + acceptor -> CO2 + reduced acceptor (the transfer of the formate proton, H+(formate), from formate to the active site base Y- is thermodynamically coupled to two-electron oxidation of the formate molecule, thereby facilitating formation of CO2. Under normal physiological conditions, when electron flow is not limited by the terminal acceptor of electrons, the energy released upon oxidation of Mo(IV) centers by the Fe4S4 is used for deprotonation of YH(formate) and transfer of H+(formate) against the thermodynamic potential. This mechanism of proton release from FDH(Se) may play a physiological role in delivery of the formate proton H+(formate) to hydrogenase 3, which is the natural terminal acceptor of electrons for FDH(Se)) [Khangulov 1998]; Escherichia coli possesses two hydrogenases, Hyd-3 and Hyd-4. These, in conjunction with formate dehydrogenase H (Fdh-H), constitute distinct membrane-associated formate hydrogenlyases, FHL-1 and FHL-2, both catalyzing the decomposition of formate to H2 and CO2 during fermentative growth. FHL-1 is the major pathway at acidic pH. At alkaline pH formate increases an activity of Fdh-H and of Hyd-3 both but not of Hyd-4 [Mnatsakanyan. N.; Vassilian 2002]; physiological role of FSH-O is to ensure rapid adaptation during a shift from aerobiosis to anaerobiosis [Benoit 1998]; formate + [NiFe]-hydrogenase 3 -> CO2 + a [reduced hydrogenase] [Pinske 2018]
Substrates and products in Escherichia coli: formate + acceptor -> CO2 + reduced acceptor (the reinterpretation of the crystal structure suggests a new reaction mechanism: In step I, formate binds directly to Mo, displacing Se-Cys140. In step II, the alpha-proton from formate may be transferred to the nearby His141 that acts as general base. In this step the CO2 molecule can be released and two electrons transferred to Mo. Alternatively, step II may involve a selenium-carboxylated intermediate. In step III, electrons from Mo(IV) are transferred via the [4Fe-4S] center to an external electron acceptor and the catalytic cycle is completed) [Raaijmakers 2006]; formate + benzyl viologen -> CO2 + reduced benzyl viologen (FDH-H remains essentially unchanged when deuteroformate is used as a substrate) [Sawers 1994]; formate + benzyl viologen -> CO2 + reduced benzyl viologen (the transfer of the formate proton, H+(formate), from formate to the active site base Y- is thermodynamically coupled to two-electron oxidation of the formate molecule, thereby facilitating formation of CO2. Under normal physiological conditions, when electron flow is not limited by the terminal acceptor of electrons, the energy released upon oxidation of Mo(IV) centers by the Fe4S4 is used for deprotonation of YH(formate) and transfer of H+(formate) against the thermodynamic potential. This mechanism of proton release from FDH(Se) may play a physiological role in delivery of the formate proton H+(formate) to hydrogenase 3, which is the natural terminal acceptor of electrons for FDH(Se)) [Khangulov 1998]; formate + benzyl viologen -> CO2 + reduced benzyl viologen [Axley 1990, Gladyshev 1996, Zinoni 1986, Bassegoda 2014]; formate + benzyl viologen -> CO2 + reduced benzyl viologen (formate oxidation is not rate-limiting in the overall coupled reaction of formate oxidation and benzyl viologen reduction) [Axley 1991a]; the enzyme catalyzes carbon exchange between carbon dioxide and formate in the absence of other electron acceptors, confirming the ping-pong reaction mechanism [Axley 1991a]; formate + benzyl viologen -> CO2 + reduced benzyl viologen (ping-pong bi-bi kinetic mechanism) [Axley 1991b]; formate + methyl viologen -> CO2 + reduced methyl viologen [Bassegoda 2014]; CO2 + reduced benzyl viologen <=> formate + benzyl viologen [Robinson 2017]; formate + acceptor -> CO2 + reduced acceptor [Robinson 2017]; formate + benzyl viologen <=> CO2 + reduced benzyl viologen [Robinson 2017]; formate + [NiFe]-hydrogenase 3 -> CO2 + reduced [NiFe]-hydrogenase 3 [Pinske 2018]
Cofactors in Escherichia coli: bis(molybdopterin guanine dinucleotide)molybdenum cofactor [Khangulov 1998]; molybdopterin (molybdopterin containg enzyme, Mo is coordinated with the Se atom of selenocysteine) [Gladyshev 1994]; molybdenum cofactor [Bassegoda 2014, Robinson 2017]; [4Fe-4S]-center [Bassegoda 2014]
Metals and ions in Escherichia coli: Fe (the reinterpretation of the crystal structure suggests a new reaction mechanism: In step I, formate binds directly to Mo, displacing Se-Cys140. In step II, the alpha-proton from formate may be transferred to the nearby His141 that acts as general base. In this step the CO2 molecule can be released and two electrons transferred to Mo. Alternatively, step II may involve a selenium-carboxylated intermediate. In step III, electrons from Mo(IV) are transferred via the [4Fe-4S] center to an external electron acceptor and the catalytic cycle is completed) [Raaijmakers 2006]; Mo (the reinterpretation of the crystal structure suggests a new reaction mechanism: In step I, formate binds directly to Mo, displacing Se-Cys140. In step II, the alpha-proton from formate may be transferred to the nearby His141 that acts as general base. In this step the CO2 molecule can be released and two electrons transferred to Mo. Alternatively, step II may involve a selenium-carboxylated intermediate. In step III, electrons from Mo(IV) are transferred via the [4Fe-4S] center to an external electron acceptor and the catalytic cycle is completed) [Raaijmakers 2006]; Se (the reinterpretation of the crystal structure suggests a new reaction mechanism: In step I, formate binds directly to Mo, displacing Se-Cys140. In step II, the alpha-proton from formate may be transferred to the nearby His141 that acts as general base. In this step the CO2 molecule can be released and two electrons transferred to Mo. Alternatively, step II may involve a selenium-carboxylated intermediate. In step III, electrons from Mo(IV) are transferred via the [4Fe-4S] center to an external electron acceptor and the catalytic cycle is completed) [Raaijmakers 2006]; Se (the enzyme contains selenocysteine.The trxB gene is required for the formation of selenocysteine containing FDHH polypeptide) [Takahata 2008]; Fe (the enzyme may contain one 4Fe-4S cluster) [Sawers 1994]; Mo (contains bis-molybdopterin guanine dinucleotide) [Sawers 1994]; Se (selenocysteine is located at amino acid position 140) [Sawers 1994]; Fe (oxidation of Mo(IV) centers by the Fe4S4 is used for deprotonation of YH(formate) and transfer of the formate proton H+(formate) against the thermodynamic potential. The Mo-Se bond is estimated to be covalent to the extent of 17-27% of the unpaired electron spin density residing in the valence 4s and 4p selenium orbitals, based on comparison of the scalar and dipolar hyperfine components to atomic 77Se. Two electron oxidation of formate by the Mo(VI) state converts Mo to the reduced Mo(IV) state with the formate proton, H+(formate), transferring to a nearby base Y-. Transfer of one electron to the Fe4S4 center converts Mo(IV) to the EPR detectable Mo(V) state. The Y- is located within magnetic contact to the [Mo-Se] center, as shown by its strong dipolar 1Hf hyperfine couplings. Photolysis of the formate-induced Mo(V) state abolishes the 1Hf hyperfine splitting from YH(formate), suggesting photoisomerization of this group or phototransfer of the proton to a more distant proton acceptor group A-. The minor effect of photolysis on the 77Se-hyperfine interaction with [77Se] selenocysteine suggests that the Y- group is not the Se atom, but instead might be the imidazole ring of the His141 residue which is located in the putative substrate-binding pocket close to the [Mo-Se] center. It is proposed that the transfer of H+(formate) from formate to the active site base Y- is thermodynamically coupled to two-electron oxidation of the formate molecule, thereby facilitating formation of CO2) [Khangulov 1998]
Metals and ions in Escherichia coli: Mo (enzyme contains a bis-molybdopterin guanine dinucleotide cofactor. EPR spectroscopy of the Mo(V) state indicates a square pyramidal geometry analogous to that of the Mo(IV) center. The strongest ligand field component is likely the single axial Se atom producing a ground orbital configuration Mo(dxy). The Mo-Se bond is estimated to be covalent to the extent of 17-27% of the unpaired electron spin density residing in the valence 4s and 4p selenium orbitals, based on comparison of the scalar and dipolar hyperfine components to atomic 77Se. Two electron oxidation of formate by the Mo(VI) state converts Mo to the reduced Mo(IV) state with the formate proton, H+(formate), transferring to a nearby base Y-. Transfer of one electron to the Fe4S4 center converts Mo(IV) to the EPR detectable Mo(V) state. The Y- is located within magnetic contact to the [Mo-Se] center, as shown by its strong dipolar 1Hf hyperfine couplings. Photolysis of the formate-induced Mo(V) state abolishes the 1Hf hyperfine splitting from YH(formate), suggesting photoisomerization of this group or phototransfer of the proton to a more distant proton acceptor group A-. The minor effect of photolysis on the 77Se-hyperfine interaction with [77Se] selenocysteine suggests that the Y- group is not the Se atom, but instead might be the imidazole ring of the His141 residue which is located in the putative substrate-binding pocket close to the [Mo-Se] center. It is proposed that the transfer of H+(formate) from formate to the active site base Y- is thermodynamically coupled to two-electron oxidation of the formate molecule, thereby facilitating formation of CO2) [Khangulov 1998]; Se (the enzyme contains selenocysteine. The Mo-Se bond is estimated to be covalent to the extent of 17-27% of the unpaired electron spin density residing in the valence 4s and 4p selenium orbitals, based on comparison of the scalar and dipolar hyperfine components to atomic 77Se. Two electron oxidation of formate by the Mo(VI) state converts Mo to the reduced Mo(IV) state with the formate proton, H+(formate), transferring to a nearby base Y-. Transfer of one electron to the Fe4S4 center converts Mo(IV) to the EPR detectable Mo(V) state. The Y- is located within magnetic contact to the [Mo-Se] center, as shown by its strong dipolar 1Hf hyperfine couplings. Photolysis of the formate-induced Mo(V) state abolishes the 1Hf hyperfine splitting from YH(formate), suggesting photoisomerization of this group or phototransfer of the proton to a more distant proton acceptor group A-. The minor effect of photolysis on the 77Se-hyperfine interaction with [77Se] selenocysteine suggests that the Y- group is not the Se atom, but instead might be the imidazole ring of the His141 residue which is located in the putative substrate-binding pocket close to the [Mo-Se] center. It is proposed that the transfer of H+(formate) from formate to the active site base Y- is thermodynamically coupled to two-electron oxidation of the formate molecule, thereby facilitating formation of CO2) [Khangulov 1998]
Metals and ions in Escherichia coli: Fe (each mole of enzyme contains 3.3 gatoms of iron) [Axley 1990]; Se (the enzyme contains selenocysteine) [Axley 1990]; Fe (Mo(IV)- and the reduced FeS cluster-containing form of the enzyme is crystallized and this can be converted into Mo(VI)- and oxidized FeS cluster form upon oxidation) [Gladyshev 1996]; Mo (Mo(IV)- and the reduced FeS cluster-containing form of the enzyme is crystallized and this can be converted into Mo(VI)- and oxidized FeS cluster form upon oxidation) [Gladyshev 1996]; Se (selenocysteine-containing enzyme. The molybdenum-coordinated selenocysteine is essential for catalytic activity of the native enzyme) [Gladyshev 1996]; Se (the fdhF gene of Escherichia coli codes for the selenocysteine-including protein subunit of formate dehydrogenase H) [Chen 1992]; Se (selenocysteine-containing polypeptide) [Zinoni 1986]; Se (formate dehydrogenase H contains selenocysteine as an integral amino acid. Selenium of formate dehydrogenase H is directly involved in formate oxidation) [Axley 1991b]; Mo (molybdopterin containg enzyme, Mo is coordinated with the Se atom of selenocysteine) [Gladyshev 1994]; Se (Mo of the molybdopterin is coordinated with the Se atom of selenocysteine) [Gladyshev 1994]; Molybdenum (contains molybdenum) [Robinson 2017]
Activators (+) in Escherichia coli: HydN protein (the ferredoxin-like proteins HydN and YsaA enhance redox dye-linked activity of the formate dehydrogenase H component of the formate hydrogenlyase complex) [Pinske 2018]; YsaA protein (the ferredoxin-like proteins HydN and YsaA enhance redox dye-linked activity of the formate dehydrogenase H component of the formate hydrogenlyase complex) [Pinske 2018]
Inhibitors (-) in Escherichia coli: iodoacetamide (inhibition is enhanced in the presence of formate) [Sawers 1994]; azide (0.3 mM NaN3, about 80% inhibition) [Axley 1990]; nitrate (10 mM NaNO3, 50% inhibition) [Axley 1990]; nitrite (10 mM NaNO2, 55% inhibition) [Axley 1990]; formate [Axley 1991a]; NaNO3 (competitive with respect to formate) [Axley 1991a]; Sodium azide (competitive with respect to formate) [Axley 1991a]; iodoacetamide (iodoacetamide-dependent loss of activity occurrs only when formate is present) [Axley 1991b]; N3- (formate oxidation is inhibited strongly and competitively whereas CO2 reduction is inhibited weakly and not competitively; strongly inhibits the oxidation of formate, whereas CO2 reduction is inhibited only weakly and not competitively) [Robinson 2017]; NO2- (formate oxidation is inhibited strongly and competitively whereas CO2 reduction is inhibited weakly and not competitively; strongly inhibits the oxidation of formate, whereas CO2 reduction is inhibited only weakly and not competitively) [Robinson 2017]; NO3- (formate oxidation is inhibited strongly and competitively whereas CO2 reduction is inhibited weakly and not competitively; strongly inhibits the oxidation of formate, whereas CO2 reduction is inhibited only weakly and not competitively) [Robinson 2017]; OCN- (formate oxidation is inhibited strongly and competitively whereas CO2 reduction is inhibited weakly and not competitively; strongly inhibits the oxidation of formate, whereas CO2 reduction is inhibited only weakly and not competitively) [Robinson 2017]; SCN- (formate oxidation is inhibited strongly and competitively whereas CO2 reduction is inhibited weakly and not competitively; strongly inhibits the oxidation of formate, whereas CO2 reduction is inhibited only weakly and not competitively) [Robinson 2017]
Ki in Escherichia coli: 0.08 mM for Sodium azide (pH 7.5, 24°C) [Axley 1991a]; 7.1 mM for formate (pH 7.5, 24°C) [Axley 1991a]
KM in Escherichia coli: 15 mM for benzyl viologen (pH 7.5, 24°C) [Axley 1991a]; 26 mM for formate (pH 7.5, 24°C) [Axley 1991a]; 9 mM for formate (pH 7.5, 24°C, mutant form of the enzyme in which cysteine replaces selenocysteine) [Axley 1991b]; 0.8 mM for formate (pH and temperature not specified in the publication) [Robinson 2017]; 2.5 mM for CO2 (pH and temperature not specified in the publication) [Robinson 2017]
kcat in Escherichia coli: 2833 s-1 for formate (pH 7.5, 24°C) [Axley 1991a]; 9 s-1 for formate (pH 7.5, 24°C, mutant form of the enzyme in which cysteine replaces selenocysteine) [Axley 1991b]
Specific activity in Escherichia coli: 290 µmol/min/mg [Axley 1990]
Localisation in Escherichia coli: membrane (bound to. The alphabeta catalytic dimer is located in the cytoplasm, with a C-terminal anchor for beta protruding into the periplasm. The gamma subunit, which specifies cytochrome b, crosses the cytoplasmic membrane four times, with the N and C termini exposed to the cytoplasm) [Benoit 1998]; cytoplasm [Pinske 2018]
Source tissue in Escherichia coli: FDH-H synthesis is optimal when Escherichia coli grows fermentatively [Sawers 1994]
Variants in Escherichia coli: mutant form of the enzyme in which cysteine replaces selenocysteine. The mutant and wild-type enzymes display similar pH dependencies with respect to activity and stability, although the mutant enzyme profiles are slightly shifted to more alkaline pH. The mutant enzyme binds formate with greater affinity than does the wild-type enzyme, as shown by reduced values of Km and Kd. The mutant enzyme has a turnover number which is more than two orders of magnitude lower than that of the native selenium-containing enzyme. The lower turnover number results from a diminished reaction rate for the initial step of the overall reaction [Axley 1991b]; Sec140Cys (mutant enzyme with cysteine substituted at position 140 for the selenocysteine residue has decreased catalytic activity and exhibits a different EPR signal) [Gladyshev 1994]
Subunits in Escherichia coli: hydrogenase 3 (Hyd-3) together with formate dehydrogenase H (FDH-H) forms part of the formate hydrogenlyase (FHL) complex [Sawers 1994]; the FDH-O enzyme complex is composed of three subunits: alpha (FdoG), beta (FdoH) and gamma (FdoI) [Benoit 1998]; x * 80000, formate dehydrogenase component, the formate-hydrogen lyase complex of Escherichia coli decomposes formic acid to hydrogen and carbon dioxide under anaerobic conditions in the absence of exogenous electron acceptors. The complex consists of two separable enzymatic activities: a formate dehydrogenase and a hydrogenase, SDS-PAGE [Axley 1990]; x * 80000, SDS-PAGE [Gladyshev 1996]; hydrogenase 4 (Hyf), in conjunction with formate dehydrogenase H (Fdh-H), forms a respiration-linked proton-translocating formate hydrogenlyase (FHL-2) [Andrews 1997]; formate dehydrogenase H (FDH-H) and [NiFe]-hydrogenase 3 (Hyd-3) form the catalytic components of the hydrogen-producing formate hydrogenlyase (FHL) complex [Pinske 2018]
Molecular weight in Escherichia coli: 80000 Da (x * 80000, formate dehydrogenase component, the formate-hydrogen lyase complex of Escherichia coli decomposes formic acid to hydrogen and carbon dioxide under anaerobic conditions in the absence of exogenous electron acceptors. The complex consists of two separable enzymatic activities: a formate dehydrogenase and a hydrogenase, SDS-PAGE) [Axley 1990]; 80000 Da (gel filtration) [Gladyshev 1996]
pH optimum in Escherichia coli: 7.5-8.5 [Axley 1990, Axley 1991b]; 8 [Gladyshev 1996]
pH range in Escherichia coli: 6.5-9.7 (pH 6.5: about 40% of maximal activity, pH 9.7: about 40% of maximal activity) [Axley 1990, Axley 1991b]
pH stability in Escherichia coli: 4.8 (room temperature, 20 h, about 45% loss of activity) [Axley 1990, Axley 1991b]; 5.3-6.4 (room temperature, 20 h, stable) [Axley 1990, Axley 1991b]; 7 (room temperature, 20 h, about 60% loss of activity) [Axley 1990, Axley 1991b]; 6 (maximum stability) [Gladyshev 1996]
Stability in Escherichia coli: azide protects the enzyme from inactivation by O2 [Axley 1990]; enzyme in dilute solutions (30 mg/ml) is rapidly inactivated at basic pH or in the presence of formate under anaerobic conditions, but at higher enzyme concentrations (3 mg/ml) the enzyme is relatively stable [Gladyshev 1996]
Oxidation stability in Escherichia coli: azide protects the enzyme from inactivation by O2 [Axley 1990]; the formate-reduced enzyme is extremely sensitive to air inactivation [Gladyshev 1996]; enzyme is extremely oxygen-sensitive [Gladyshev 1994]
Crystal structure in Escherichia coli: reinterpretation of the crystal structure [Raaijmakers 2006]; crystals diffract to 2.6 A resolution and belong to a space group of P4(1)2(1)2 or P4(3)2(1)2 with unit cell dimensions a = b = 146.1 A and c = 82.7 A. There is one monomer of FDH per crystallographic asymmetric unit. Similar diffraction quality crystals of oxidized FDH can be obtained by oxidation of crystals of formate-reduced enzyme with benzyl viologen. Mo(IV)- and the reduced FeS cluster containing form of the enzyme was crystallized and this can be converted into Mo(VI)- and oxidized FeS cluster form upon oxidation [Gladyshev 1996]
Cloning in Escherichia coli: overproduction of the selenocysteine-containing fdhF gene product [Chen 1992]
Purification in Escherichia coli: the formate dehydrogenase component of the formate-hydrogen lyase complex [Axley 1990]
Natural substrates and products in Methanococcus vannielii: formate + oxidized coenzyme F420 -> CO2 + reduced coenzyme F420 [Jones 1981]
Substrates and products in Methanococcus vannielii: formate + FAD -> CO2 + FADH2 [Jones 1981]; formate + FMN -> CO2 + FMNH2 [Jones 1981]; no activity with NADP+ or NAD+ [Jones 1981]
Metals and ions in Methanococcus vannielii: selenocysteine (the enzyme contains selenocysteine) [Jones 1979]; selenium (anaerobic oxidation of formate by Methanococcus vannielii is catalyzed by two readily separable formate dehydrogenases. One of these is a 105000 Da protein that contains molybdenum, iron, and acid-labile sulfide, but not selenium. The other is a high molecular weight complex composed of selenoprotein and molybdo-iron sulfur protein subunits) [Jones 1981]
Inhibitors (-) in Methanococcus vannielii: 1,10-phenanthroline [Jones 1981]; 1,2-dihydroxybenzene-3,5-disulfonic acid [Jones 1981]; 2,2'-dipyridyl [Jones 1981]; 4,5-dihydroxybenzene-1,3-disulfonate [Jones 1981]; EDTA [Jones 1981]; iodoacetamide (addition of 1 mM iodoacetamide, to enzyme preparations in pH 7 buffer containing 2 mM 2-mercaptoethanol inactivates) [Jones 1981]
Molecular weight in Methanococcus vannielii: 105000 Da (anaerobic oxidation of formate by Methanococcus vannielii is catalyzed by two readily separable formate dehydrogenases. One of these is a 105000 Da protein that contains molybdenum, iron, and acid-labile sulfide, but not selenium. The other is a high molecular weight complex composed of selenoprotein and molybdo-iron sulfur protein subunits) [Jones 1981]
pH optimum in Methanococcus vannielii: 8.5-9.2 [Jones 1981]
Temperature optimum in Methanococcus vannielii: 60 °C [Jones 1981]
Oxidation stability in Methanococcus vannielii: extremely oxygen-sensitive [Jones 1981]
Natural substrates and products in Archaeoglobus fulgidus: formate + benzyl viologen -> CO2 + reduced benzyl viologen (the enzyme may have a role in formate reuptake) [Henstra 2007]
Substrates and products in Archaeoglobus fulgidus: formate + benzyl viologen -> CO2 + reduced benzyl viologen [Henstra 2007]
Specific activity in Archaeoglobus fulgidus: 0.4 µmol/min/mg (pH 7.5, 65°C, cell extract) [Vornolt 1995]
Function in Archaeoglobus fulgidus: physiological function (the enzyme may have a role in formate reuptake) [Henstra 2007]
Source tissue in Archaeoglobus fulgidus: culture condition:H2/sulfate-grown cell [Vornolt 1995]
pH optimum in Archaeoglobus fulgidus: 7.5 (assay at) [Vornolt 1995]
Temperature optimum in Archaeoglobus fulgidus: 65 °C (assay at) [Vornolt 1995]
Specific activity in Archaeoglobus profundus: 0.4 µmol/min/mg (pH 7.5, 65°C, cell extract) [Vornolt 1995]
Source tissue in Archaeoglobus profundus: culture condition:H2/sulfate-grown cell [Vornolt 1995]
pH optimum in Archaeoglobus profundus: 7.5 (assay at) [Vornolt 1995]
Temperature optimum in Archaeoglobus profundus: 65 °C (assay at) [Vornolt 1995]
Natural substrates and products in Methanococcus vannielii DSM 1224: formate + oxidized coenzyme F420 -> CO2 + reduced coenzyme F420 [Jones 1981]
Substrates and products in Methanococcus vannielii DSM 1224: formate + FAD -> CO2 + FADH2 [Jones 1981]; formate + FMN -> CO2 + FMNH2 [Jones 1981]; no activity with NADP+ or NAD+ [Jones 1981]
Expression in Methanothermococcus thermolithotrophicus: up-regulated (high levels of formate dehydrogenase are observed in strain HF only when these cells are grown with formate in the absence of H2. In all strains two- to threefold fluctuations of both hydrogenase and formate dehydrogenase cell-free activities are observed during growth, with peak activities reached in the middle of the exponential phase) [Sparling 1990]

Enzyme: EC 1.17.98.4: formate dehydrogenase (hydrogenase).
Synonyms: benzylviologen-linked formate dehydrogenase, EC 1.1.99.33, EC 1.17.99.7, Fdh-H, FDH-O, fdhF gene product, FDHH, formate dehydrogenase (formate-hydrogen-lyase-linked), formate dehydrogenase H, formate dehydrogenase O, formate hydrogenlyase, methylviologen-dependent formate dehydrogenase, molybdenum-containing formate dehydrogenase H
MetaCyc pathways: methanol oxidation to carbon dioxide
BRENDA pathways: reductive acetyl coenzyme A pathway
Protein in Escherichia coli: studied in [Raaijmakers 2006, Takahata 2008, Sawers 1994, Khangulov 1998, Mnatsakanyan. N.; Vassilian 2002, Benoit 1998, Axley 1990, Axley 1991a, Gladyshev 1996, Andrews 1997, Chen 1992, Axley 1991b, Gladyshev 1994, Pinske 2018]; fdhF (P07658) [Zinoni 1986, Bassegoda 2014, Robinson 2017]
Names used in Escherichia coli: formate dehydrogenase H [Raaijmakers 2006, Takahata 2008, Khangulov 1998, Gladyshev 1996, Chen 1992, Axley 1991b, Gladyshev 1994, Bassegoda 2014, Robinson 2017, Pinske 2018]; FDHH [Takahata 2008, Axley 1991a]; Fdh-H (hydrogenase 3 (Hyd-3) together with formate dehydrogenase H (FDH-H) forms part of the formate hydrogenlyase (FHL) complex) [Sawers 1994]; formate hydrogenlyase (hydrogenase 3 (Hyd-3) together with formate dehydrogenase H (FDH-H) forms part of the formate hydrogenlyase (FHL) complex) [Sawers 1994]; FDH-O [Benoit 1998]; formate dehydrogenase O [Benoit 1998]; FDHH (formate dehydrogenase component of the formate-hydrogen lyase) [Axley 1990]; fdhF gene product [Chen 1992]; benzylviologen-linked formate dehydrogenase [Zinoni 1986]; formate dehydrogenase (formate-hydrogen-lyase-linked) [Zinoni 1986]; Fdh-H [Bassegoda 2014, Robinson 2017, Pinske 2018]; molybdenum-containing formate dehydrogenase H [Robinson 2017]
Protein in Methanococcus vannielii: studied in [Jones 1979, Jones 1981]
Protein in Archaeoglobus fulgidus: studied in [Vornolt 1995, Henstra 2007]
Names used in Archaeoglobus fulgidus: methylviologen-dependent formate dehydrogenase [Henstra 2007]
Protein in Archaeoglobus profundus: studied in [Vornolt 1995]
Protein in Methanococcus vannielii DSM 1224: studied in [Jones 1981]
Protein in Methanothermococcus thermolithotrophicus: studied in [Sparling 1990]

References:
[Raaijmakers 2006] Raaijmakers, H.C.; Romao, M.J. Formate-reduced E. coli formate dehydrogenase H: The reinterpretation of the crystal structure suggests a new reaction mechanism (2006), J. Biol. Inorg. Chem., 11, 849-854.
[Takahata 2008] Takahata, M.; Tamura, T.; Abe, K.; Mihara, H.; Kurokawa, S.; Yamamoto, Y.; Nakano, R.; Esaki, N.; Inagaki, K. Selenite assimilation into formate dehydrogenase H depends on thioredoxin reductase in Escherichia coli (2008), J. Biochem., 143, 467-473.
[Sawers 1994] Sawers, G. The hydrogenases and formate dehydrogenases of Escherichia coli (1994), Antonie van Leeuwenhoek, 66, 57-88.
[Khangulov 1998] Khangulov, S.V.; Gladyshev, V.N.; Dismukes, G.C.; Stadtman, T.C. Selenium-containing formate dehydrogenase H from Escherichia coli: A molybdopterin enzyme that catalyzes formate oxidation without oxygen transfer (1998), Biochemistry, 37, 3518-3528.
[Mnatsakanyan. N.; Vassilian 2002] Mnatsakanyan. N.; Vassilian, A.; Navasardyan, L.; Bagramyan, K.; Trchounian, A. Regulation of Escherichia coli formate hydrogenlyase activity by formate at alkaline pH (2002), Curr. Microbiol., 45, 281-286.
[Benoit 1998] Benoit, S.; Abaibou, H.; Mandrand-Berthelot, M.A. Topological analysis of the aerobic membrane-bound formate dehydrogenase of Escherichia coli (1998), J. Bacteriol., 180, 6625-6634.
[Axley 1990] Axley, M.J.; Grahame, D.A.; Stadtman, T.C. Escherichia coli formate-hydrogen lyase. Purification and properties of the selenium-dependent formate dehydrogenase component (1990), J. Biol. Chem., 265, 18213-18218.
[Axley 1991a] Axley, M.J.; Grahame, D.A. Kinetics for formate dehydrogenase of Escherichia coli formate-hydrogenlyase (1991), J. Biol. Chem., 266, 13731-13736.
[Gladyshev 1996] Gladyshev, V.N.; Boyington, J.C.; Khangulov, S.V.; Grahame, D.A.; Stadtman, T.C.; Sun, P.D. Characterization of crystalline formate dehydrogenase H from Escherichia coli (1996), J. Biol. Chem., 271, 8095-8100.
[Andrews 1997] Andrews, S.C.; Berks, B.C.; McClay, J.; Ambler, A.; Quail, M.A.; Golby, P.; Guest, J.R. A 12-cistron Escherichia coli operon (hyf) encoding a putative proton-translocating formate hydrogenlyase system (1997), Microbiology, 143, 3633-3647.
[Chen 1992] Chen, G.T.; Axley, M.J.; Hacia, J.; Inouye, M. Overproduction of a selenocysteine-containing polypeptide in Escherichia coli: the fdhFgene product (1992), Mol. Microbiol., 6, 781-785.
[Zinoni 1986] Zinoni, F.; Birkmann, A.; Stadtman, T.C.; Böck, A. Nucleotide sequence and expression of the selenocysteine-containing polypeptide of formate dehydrogenase (formate-hydrogen-lyase-linked) from Escherichia coli (1986), Proc. Natl. Acad. Sci. USA, 83, 4650-4654.
[Axley 1991b] Axley, M.J.; Böck, A.; Stadtman, T.C. Catalytic properties of an Escherichia coli formate dehydrogenase mutant in which sulfur replaces selenium (1991), Proc. Natl. Acad. Sci. USA, 88, 8450-8454.
[Gladyshev 1994] Gladyshev, V.N.; Khangulov, S.V.; Axley, M.J.; Stadtman, T.C. Coordination of selenium to molybdenum in formate dehydrogenase H from Escherichia coli (1994), Proc. Natl. Acad. Sci. USA, 91, 7708-7711.
[Vornolt 1995] Vornolt, J.; Kunow, J.; Stetter, K.; Thauer, R. Enzymes and coenzymes of the carbon monoxide dehydrogenase pathway for autotrophic CO2 fixation in Archaeoglobus lithotrophicus and the lack of carbon monoxide dehydrogenase in the heterotrophic A. profundus (1995), Arch. Microbiol., 163, 112-118.
[Henstra 2007] Henstra, A.M.; Dijkema, C.; Stams, A.J. Archaeoglobus fulgidus couples CO oxidation to sulfate reduction and acetogenesis with transient formate accumulation (2007), Environ. Microbiol., 9, 1836-1841.
[Jones 1979] Jones, J.B.; Dilworth, G.L.; Stadtman, T.C. Occurrence of selenocysteine in the selenium-dependent formate dehydrogenase of Methanococcus vannielii (1979), Arch. Biochem. Biophys., 195, 255-260.
[Sparling 1990] Sparling, R.; Daniels, L. Regulation of formate dehydrogenase activity in Methanococcus thermolithotrophicus (1990), J. Bacteriol., 172, 1464-1469.
[Jones 1981] Jones, J.B.; Stadtman, T.C. Selenium-dependent and selenium-independent formate dehydrogenases of Methanococcus vannielii. Separation of the two forms and characterization of the purified selenium-independent form (1981), J. Biol. Chem., 256, 656-663.
[Bassegoda 2014] Bassegoda, A.; Madden, C.; Wakerley, D.W.; Reisner, E.; Hirst, J. Reversible interconversion of CO2 and formate by a molybdenum-containing formate dehydrogenase (2014), J. Am. Chem. Soc., 136, 15473-15476.
[Robinson 2017] Robinson, W.E.; Bassegoda, A.; Reisner, E.; Hirst, J. Oxidation-state-dependent binding properties of the active site in a Mo-containing formate dehydrogenase (2017), J. Am. Chem. Soc., 139, 9927-9936 .
[Pinske 2018] Pinske, C. The ferredoxin-like proteins HydN and YsaA enhance redox dye-linked activity of the formate dehydrogenase H component of the formate hydrogenlyase complex (2018), Front. Microbiol., 9, 1238 .